Text mining of the figure suggests these Homo sapiens genes: TLR4, MYD88, BAX, CAT

Caption: Proposed mechanism of PIC-LNP–mediated protection against MTX-induced renal injury. MTX administration triggers excessive ROS/RNS generation, GSH depletion, and suppression of Nrf2/HO-1 signaling, leading to TLR4 activation, NF-κB and MAPK (p38, JNK, ERK) stimulation, upregulation of pro-inflammatory cytokines and iNOS, and activation of the intrinsic mitochondrial apoptotic pathway (↑ Bax, ↑ caspase-3, ↓ Bcl-2), culminating in tubular damage and renal dysfunction. PIC-LNPs enhance Nrf2/HO-1-dependent antioxidant defenses, restore redox homeostasis, and concurrently suppress TLR4/NF-κB and MAPK signaling, thereby reducing cytokine and iNOS production, limiting mitochondrial apoptosis, and preserving renal structure/function
Paper: Liposomal Piceatannol Mitigates Methotrexate-Induced Oxidative Renal Injury via Modulation of Nrf2/HO-1, TLR4/NF-κB, MAPK, and Apoptotic Pathways in Rats. Fahad Alshammari, et al. Biomolecules. 2026 Apr;16(4). PMC13114049, F13
Pathway figure: PIC-LNP–mediated protection against MTX-induced renal injury
